MNXR200962: NADPH--hemoprotein reductase

Reaction: 2 Fe(II)-[cytochrome c] (MNXM1090057) + NADP(+) (MNXM5) = 2 Fe(III)-[cytochrome c] (MNXM1090881) + NADPH (MNXM738702)
Not balanced or not checked.
EC numbers: 1.6.2.4 (NADPH--hemoprotein reductase)

The same reaction in each source database:
- Rhea 67656: 2 Fe(III)-[cytochrome c] + NADPH = 2 Fe(II)-[cytochrome c] + NADP(+) + H(+)
